A drug

## Properties
Formula: C14H27NO6. HCl
Exact mass: 341.1605
Mol weight: 341.83

## Efficacy
Anti-inflammatory

Name of this drug: Amiprilose hydrochloride (USAN)
KEGG drug D02911
Also called: Therafectin (TN)

## Cross-references
CAS: 60414-06-4
PubChem: 17397068
LigandBox: D02911
